# Acetylcholine Drug Metabolism Action Pathway (PW145524)

Organism: Homo sapiens
Category: Drug Action

## Compounds and other labels in the diagram
Acetylcholine